Proposed Adipose Stromal Cell-derived IL-6 signaling pathway
Adipose stromal cells primed with hypoxia and inflammation enhance cardiomyocyte proliferation rate in vitro through STAT3 and Erk1/2. Ewa Przybyt, et al. J Transl Med. 2013;11:39-39. PMC3586350, F8

Schematic representation of proposed Adipose Stromal Cell-derived IL-6 signaling pathway. The ADSC-secreted cytokine IL-6 and growth factors, which enhance the proliferation of cardiomyocytes through canonical signaling i.e. STAT3 activation and through non-canonical signaling i.e. Erk1/2 activation. The balance between STAT3 and Erk1/2 signaling is governed by STAT3, which can suppress Erk1/2 activation, through an unknown intermediate. In the absence of STAT3 signaling, IL-6-RAS-activated Erk1/2 can compensate for the potential loss of stimulatory effect on the proliferation on cardiomyocytes.

Text mining of the figure suggests these Homo sapiens genes: JAK2, JAK1, TYK2, STAT3
